MNXR202623: reaction in the MetaNetX namespace

Reaction: 1,3-di-(9Z-octadecenoyl)-glycerol (MNXM124515) + CoA (MNXM727276) = (9Z)-octadecenoyl-CoA (MNXM1364155) + 1-(9Z-octadecenoyl)-sn-glycerol (MNXM1370566)
Mass and charge balanced.
Compounds:
- 1,3-di-(9Z-octadecenoyl)-glycerol (MNXM124515; chebi:75735), C39H72O5, charge 0, SMILES CCCCCCCC/C=C\CCCCCCCC(=O)OCC(O)COC(=O)CCCCCCC/C=C\CCCCCCCC
- CoA (MNXM727276; chebi:57287), C21H32N7O16P3S, charge -4, SMILES CC(C)(COP(=O)([O-])OP(=O)([O-])OC[C@H]1O[C@@H](N2C=NC3=C2N=CN=C3N)[C@H](O)[C@@H]1OP(=O)([O-])[O-])[C@@H](O)C(=O)NCCC(=O)NCCS
- (9Z)-octadecenoyl-CoA (MNXM1364155; chebi:57387), C39H64N7O17P3S, charge -4, SMILES CCCCCCCC/C=C\CCCCCCCC(=O)SCCNC(=O)CCNC(=O)[C@H](O)C(C)(C)COP(=O)([O-])OP(=O)([O-])OC[C@H]1O[C@@H](N2C=NC3=C2N=CN=C3N)[C@H](O)[C@@H]1OP(=O)([O-])[O-]
- 1-(9Z-octadecenoyl)-sn-glycerol (MNXM1370566; chebi:75757), C21H40O4, charge 0, SMILES CCCCCCCC/C=C\CCCCCCCC(=O)OC[C@@H](O)CO

The same reaction in each source database:
- Rhea 77267: 1-(9Z-octadecenoyl)-sn-glycerol + (9Z)-octadecenoyl-CoA = 1,3-di-(9Z-octadecenoyl)-glycerol + CoA
